NrdR regulon
Ruminococcus gnavus ATCC 29149, RegPrecise 3

Biological process: Deoxyribonucleotide biosynthesis
Effector: Deoxyribonucleotides
Regulator family: NrdR
Regulator locus tag: RUMGNA_00802
Regulog: NrdR - Clostridia-3
Regulator type: Transcription factor
Regulation mode: repressor
Size: 5 genes in 3 operons
Method: comparative genomics reconstruction; positions are relative to the first gene's start codon

Regulated operons:
- ligA. Sites: ACACTATATGTAGTAT at -153 (score 5.6); ACACTATATATCGTTT at -123 (score 5); TTACTATATATAGAGG at -92 (score 4.8). Genes: ligA (RUMGNA_01429): NAD-dependent DNA ligase.
- nrdE-nrdF. Sites: ATCCAATATCTTGTGT at -78 (score 4.8); CCACTATATTTTGTAT at -48 (score 5.3). Genes: nrdE (RUMGNA_02624): Ribonucleotide reductase of class Ib (aerobic), alpha subunit (EC 1.17.4.1); nrdF (RUMGNA_02625): Ribonucleotide reductase of class Ib (aerobic), beta subunit (EC 1.17.4.1).
- nrdD2-COG0492. Sites: ATACTAGATGTTGGTG at -91 (score 4); ACACTAAATACAGCGT at -44 (score 4.3). Genes: nrdD2 (RUMGNA_02734): Oxygen-sensitive ribonucleoside-triphosphate reductase (EC 1.17.4.2); COG0492 (RUMGNA_02735): thioredoxin reductase.
